Organism: Mycobacterium tuberculosis (strain CDC 1551 / Oshkosh)

Sub-pathway: phosphatidate from CDP-diacylglycerol
Step 1 of 1: Probable CDP-diacylglycerol pyrophosphatase, gene cdh (MT2346), UniProt P9WPG8, EC 3.6.1.26
  a CDP-1,2-diacyl-sn-glycerol + H2O = a 1,2-diacyl-sn-glycero-3-phosphate + CMP + 2 H(+) [RHEA:15221]
  Location: Cell membrane; Single-pass membrane protein

Pathway: CDP-diacylglycerol degradation (phospholipid metabolism) in Mycobacterium tuberculosis (strain CDC 1551 / Oshkosh).
